PAX5: pathway-derived functional interactions
Reactome functional interaction network. Organism: Homo sapiens.

- PAX5 acts on [expression control, same complex, shared input] LEF1.
- PAX5 acts on [expression control] ABLIM3, ACTR2, ADIRF, ANGPTL6, AP3B1, APP, ASCL1, AURKB, BHLHE40, BLNK, BMP7, CASP14, CCNK, CD19, CD79A, CEBPG, CHD6, CIITA, CPNE5, CTDSP1, DDX17, DEAF1, DMRT2, DNAJC17, DUSP22, EHF, ERCC1, EVL, FCER2, FLYWCH1, FOXJ3, FOXN2, FUS, GAS7, GATA3, GFI1, GNA13, GRHL3, GSC, H1-4, HOXC5, HOXC6, IFI27, IKZF3, IL1A, IL1B, IL4I1, ING1, INHBB, IRF2, IRF6, IRX4, JUNB, JUP, KIFC1, KLC3, KLF1, KLF13, KLF6, KRT6A, KRTDAP, LIMK2, LITAF, LMCD1, MACROH2A1, MIER1, MIER2, MS4A1, MSX2, MYCN, N4BP3, NCOA3, NFKBIA, NPNT, OTUD7B, PFKM, PLA2G10, PLCG2, PLD6, POU2F2, PPP2CA, PRMT1, PRNP, PSMB8, PTMA, PTPN6, PTPRC, PUS1, RAG2, RAPGEFL1, RB1, RECQL5, RHOH, RUNX3, SEMA3E, SEMA7A, SENP1, SEPTIN2, SERPINE2, SKAP1, SMARCE1, SP140, SPIB, SRCAP, SSH2, TBX21, TDRD1, TFAP2C, TFCP2L1, TFEB, TFF1, TIMM8A, TLR7, TMEM119, TP53, TRAK1, VGLL1, WNT7A, WWOX, YAP1, YWHAZ, ZBTB32, ZNF136, ZNF23, ZNF441, ZNF750, ZNF823, ZNF837.
- PAX5 is acted on by [expression control] CTBP2, REST, STAT5A, STAT5B, SUZ12.
- PAX5 is functionally linked, without direction, to [same complex, shared input] CBFB, MYB, RUNX1.